MNXR191907: Ascorbate peroxidase

Reaction: L-dehydroascorbic acid + 2 H2O = H(+) + L-ascorbate + H2O2
Mass and charge balanced.
Compounds:
- L-dehydroascorbic acid (MNXM1108062; chebi:27956), C6H6O6, charge 0, SMILES O=C1O[C@H]([C@@H](O)CO)C(=O)C1=O
- H2O (WATER; mnx:WATER), H2O, charge 0, SMILES [H]O[H]
- H(+) (MNXM1; mnx:PROTON), H, charge 1, SMILES [H+]
- L-ascorbate (MNXM727871; chebi:38290), C6H7O6, charge -1, SMILES O=C1O[C@H]([C@@H](O)CO)C([O-])=C1O
- H2O2 (MNXM732620; chebi:16240), H2O2, charge 0, SMILES [H]OO[H]
EC numbers: 1.11.1.11 (L-ascorbate peroxidase); 1.11.1.7 (peroxidase)

The same reaction in each source database:
- BiGG ASCBPOX_c (Ascorbate peroxidase): 2 H2O H2O + Dehydroascorbate = H+ + Hydrogen peroxide + L-Ascorbate
- BiGG ASCBPOX_h (Ascorbate peroxidase): 2 H2O H2O + Dehydroascorbate = H+ + Hydrogen peroxide + L-Ascorbate
- BiGG ASCBPOX_m (Ascorbate peroxidase): 2 H2O H2O + Dehydroascorbate = Hydrogen peroxide + H+ + L-Ascorbate
- KEGG R00644 (L-ascorbate:hydrogen-peroxide oxidoreductase): Ascorbate + Hydrogen peroxide <=> Dehydroascorbate + 2 H2O
- SABIO-RK 1027: H2O2 + L-Ascorbate = 2 H2O + Dehydroascorbate
- SABIO-RK 1029: H2O2 + L-Ascorbate = 2 H2O + L-Dehydroascorbate
- ModelSEED rxn00444 (L-ascorbate:hydrogen-peroxide oxidoreductase; Ascorbic acid peroxidase; L-Ascorbate:hydrogen-peroxide oxidoreductase; L-ascorbate peroxidase; L-ascorbic acid peroxidase; L-ascorbic acid-specific peroxidase; R00644; ascorbate peroxidase; ascorbic acid peroxidase): H2O2 + L-Ascorbate + H+ = 2 H2O + Dehydroascorbate
- ModelSEED rxn27962 (L-ascorbate peroxidase; Ascorbic acid peroxidase; L-ASCORBATE-PEROXIDASE-RXN.d; L-Ascorbate:hydrogen-peroxide oxidoreductase; L-ascorbate:hydrogen-peroxide oxidoreductase; L-ascorbic acid peroxidase; L-ascorbic acid-specific peroxidase; ascorbate peroxidase; ascorbic acid peroxidase): H2O2 + L-Ascorbate + H+ = 2 H2O + Dehydroascorbate
- ModelSEED rxn33639 (L-ascorbate peroxidase; Ascorbic acid peroxidase; L-Ascorbate:hydrogen-peroxide oxidoreductase; L-ascorbate:hydrogen-peroxide oxidoreductase; L-ascorbic acid peroxidase; L-ascorbic acid-specific peroxidase; ascorbate peroxidase; ascorbic acid peroxidase; rxn426_m): H2O2 + L-Ascorbate + H+ = 2 H2O + Dehydroascorbate
